LIP1 (SGD:S000004913)
GO-CAM causal activity model. Organism: Saccharomyces cerevisiae S288C.

Annotated activities:
- LIP1 acts in ceramide biosynthetic process [physical interaction: PMID 15692566]
Other statements:
- LIP1 (contributes to sphingosine N-acyltransferase activity) [mutant phenotype: PMID 15692566]
- LIP1 (located in endoplasmic reticulum membrane) [direct assay: PMID 15692566]
- LIP1 (located in endoplasmic reticulum) [high throughput direct assay: PMID 14690591]
- LIP1 (located in nuclear envelope) [high throughput direct assay: PMID 14690591]
- LIP1 (part of acyl-CoA ceramide synthase complex) [direct assay: PMID 15692566]